formestane
Rattus norvegicus, Comparative Toxicogenomics Database, MeSH C014594

Formestane results in decreased activity of protein:
- Cyp19a1 (PMID 17895526)

Interactions in context:
- formestane promotes the reaction [Androstenedione results in increased expression of CYP11A1 mRNA] (PMID 21273442)
- formestane promotes the reaction [Testosterone results in increased expression of CYP11A1 mRNA] (PMID 21273442)
- formestane inhibits the reaction [8-Bromo Cyclic Adenosine Monophosphate results in increased activity of CYP19A1 protein] (PMID 22120136)
- formestane inhibits the reaction [FSHB protein results in increased activity of CYP19A1 protein] (PMID 22120136)
- formestane promotes the reaction [Androstenedione results in increased expression of CYP19A1 mRNA] (PMID 21273442)
- formestane promotes the reaction [Testosterone results in increased expression of CYP19A1 mRNA] (PMID 21273442)

Effects on cell and tissue processes:
- formestane inhibits the reaction [Testosterone results in increased positive regulation of estrogen biosynthetic process], in Ovary, Subcellular Fractions (PMID 21259292)
- formestane inhibits the reaction [[Testosterone results in increased positive regulation of estrogen biosynthetic process] which results in increased chemical synthesis of Estradiol], in Ovary, Subcellular Fractions (PMID 21259292)
